Organism: Shewanellaceae
Source: RegPrecise 3
Regulator type: Transcription factor
Regulation mode: activator
Genomes: Shewanella sp MR-4 (3 genes); Shewanella sp MR-7 (3 genes); Shewanella sp ANA-3 (3 genes); Shewanella oneidensis MR-1 (3 genes); Shewanella piezotolerans WP3 (3 genes); Shewanella frigidimarina NCIMB 400 (3 genes); Shewanella putrefaciens CN-32 (2 genes); Shewanella loihica PV-4 (3 genes); Shewanella baltica OS155 (2 genes); Shewanella amazonensis SB2B (3 genes); Shewanella sp W3-18-1 (2 genes); Shewanella pealeana ATCC 700345 (3 genes); Shewanella sediminis HAW-EB3 (3 genes); Shewanella halifaxensis HAW-EB4 (3 genes)
Most common sites: TGCCATGTGGTTTACCACAATATC, CCCTATGTGGTTTACCACAATATC, GCCTATGTGGTTTACCACAATACC, GCCTATGTGGTTTACCACAATATC, GCCTATGTGGTTTACCACAATAGC, CGATATGTGGTTTACCACAATAGA

Regulated gene orthologs, most conserved first:
- phsB (Thiosulfate reductase electron transport protein phsB): 14 of 14 genomes (Shewmr4_3443, Shewmr7_0508, Shewana3_3618, SO4061, swp_1239, Sfri_2000, Sputcn32_0612, Shew_0607, Sbal_3780, Sama_3176, Sputw3181_3558, Spea_3038, Ssed_4046, Shal_3126)
- phsC (Thiosulfate reductase cytochrome B subunit): 14 of 14 genomes (Shewmr4_3442, Shewmr7_0509, Shewana3_3617, SO4060, swp_1240, Sfri_2001, Sputcn32_0613, Shew_0606, Sbal_3779, Sama_3175, Sputw3181_3557, Spea_3037, Ssed_4045, Shal_3125)
- phsA (Thiosulfate reductase precursor (EC 1.-.-.-)): 11 of 14 genomes (Shewmr4_3444, Shewmr7_0507, Shewana3_3619, SO4062, swp_1238, Sfri_1999, Shew_0608, Sama_3177, Spea_3039, Ssed_4047, Shal_3127)

Regulog: PhsR - Shewanellaceae
Biological process: Thiosulfate reduction
Effector: Thiosulfate
Regulator family: LuxR
